Transport systems of one family in the Transporter Classification Database (Pore-Forming Toxins (Proteins and Peptides)).

Cytotoxin B, TcdB. The minimal pore-forming region is within amino acid residues 830 and 990 including glutamate-970 and glutamate-976. These two residues are essential for pore formation (Genisyuerek et al., 2011). Other residues important for toxicity have been identified (Zhang et al. 2014). Residues in the translocation domain of TcdB that form the pore and function in toxin translocation have been identified (Hamza et al. 2016).
  Example: Cytotoxin B (TcdB) of Clostridium difficile [Bacteria]
  Substrates: peptide, molecule
  Protein: tcdB (P18177) - Toxin B - Clostridioides difficile (Peptoclostridium difficile) - Cell outer membrane / Lipid-anchor
  Structures: 2BVL, 2BVM, 4NC2, 4NP4, 5UQM, 5UQN, 5UQT, 6AR6, 6C0B, 6OQ6, 6OQ8
  PMIDs: 2374729, 3384474, 1603068

Cytotoxin ABacteriaCytotoxin A of Clostridium difficile
  Substrates: peptide, molecule
  Protein: tcdA (P16154) - Toxin A - Clostridioides difficile (Peptoclostridium difficile) - Cell outer membrane / Lipid-anchor
  Structures: 2F6E, 2G7C, 2QJ6, 3HO6, 4DMV, 4DMW, 4R04, 5UMI, 5UQK, 5UQL
  PMIDs: 2109310, 2105276

Lethal toxinBacteriaLethal toxin (cytotoxin L) of Clostridium sordellii
  Substrates: peptide, molecule
  Protein: tcsL (Q46342) - Cytotoxin-L - Paraclostridium sordellii (Clostridium sordellii) - Mitochondrion inner membrane
  Structures: 2VKD, 2VKH, 2VL8
  PMIDs: 7642137, 8544213

α-toxinBacteriaα-toxin of Clostridium novyi
  Substrates: peptide, molecule
  Protein: tcdA (Q46149) - Toxin A - Clostridium novyi - Mitochondrion inner membrane
  Structures: 2VK9
  PMIDs: 7616958

Cytotoxin C, TpeL (Amimoto et al., 2007)BacteriaTpeL of Clostridium difficile (A2PYQ6)
  Substrates: peptide, molecule
  Protein: A2PYQ6 - TpeL - Clostridium perfringens - Cell outer membrane

MCF toxin of 2993 aas
  Example: MCF toxin of Photorhabdus asymbiotica subsp. asymbiotica (Xenorhabdus luminescens) [Proteobacteria]
  Substrates: peptide, molecule
  Protein: B6VNR0 - MCF toxin - Photorhabdus asymbiotica subsp. asymbiotica (strain ATCC 43949 / 3105-77) - 1 TMS

Substrates: ion
  Protein: WKV97071.1

Toxin BBacteriaToxin B of E. coli plasmid p0157
  Substrates: peptide, molecule
  Protein: O82916 - TOXB - Escherichia coli O157:H7 - Cell inner membrane / Multi-pass membrane protein
  PMIDs: 9628576

Cytotoxic adherence factor TC0437BacteriaTC0437 of Chlamydia muridarum
  Substrates: peptide, molecule
  Protein: Q9PKM8 - TC0437 - Chlamydia muridarum - Cell membrane / Multi-pass membrane protein
  PMIDs: 10684935

LifA/Efa1-related large cytotoxin of 3218 aas.
  Example: LifA of Chlamydia muridarum
  Protein: AVM98024.1 - LifA/Efa1-related large cytotoxin - Chlamydia muridarum str. Nigg

Pasteurella multocida toxin (PMT); dermonecrotic toxin (DMT); mitogenic toxin (ToxA) (Baldwin et al., 2004)BacteriaPMT of Pasteurella multocida (P17452)
  Substrates: peptide, molecule
  Protein: toxA (P17452) - Dermonecrotic toxin - Pasteurella multocida - Cytoplasm / Single-pass membrane protein
  Structures: 2EBF, 2EBH, 2EC5, 2N9V
  PMIDs: 2201870, 2339066, 2269370

Cytotoxic necrotizing factor type 1, Cnf1 (Oswald et al., 1994)BacteriaCnf1 of E. coli (AAN03786)
  Substrates: peptide, molecule
  Protein: Q8KTM3 - Cytotoxic necrotizing factor 1 - Escherichia coli - 2 TMS - Cytoplasm / Single-pass membrane protein
  PMIDs: 14992240

Cytotoxic necrotizing factor type 2, Cnf2 (Oswald et al., 1994)BacteriaCnf2 of E. coli (A55260)
  Substrates: peptide, molecule
  Protein: Q47107 - Cnf2 aka Cytotoxic necrotizing factor type 2 - Escherichia coli - 2 TMS - Cytoplasm / Single-pass membrane protein
  PMIDs: 8170993

RTX (repeat in toxin) cytotoxin of 5206 aas, also called the "multifunctional-autoprocessing RTX" (MARTXVv) toxin, or Vibrio vulnificus cytotoxin (VVC). It exists in at least four distinct variants of the rtxA1 gene that encode toxins with different arrangements of effector domains that arose by recombination. VVC, in addition to being a pore-forming toxin, may be a transmembrane toxin with the ability to induce apoptosis in human vascular endothelial cells and tumor cells (Zhao et al. 2009). The protein has an α,β-hydrolase domain (residues ~2900 - 3120).
  Example: RTX cytotoxin of Vibrio vulnificus (BAC97056) [Bacteria]
  Substrates: peptide, molecule
  Protein: Q7MDK6 - RTX (Repeat in toxin) cytotoxin - Vibrio vulnificus (strain YJ016) - Cytoplasm / Single-pass membrane protein
  PMIDs: 14656965

Multifunctional-autoprocessing repeats-in-toxin, RtxA or Rtx, of 4558 aas. It is the precursor of a multifunctional toxin that causes destruction of the actin cytoskeleton by covalent cross-linking of actin and inactivation of Rho GTPases when translocated into the host cytoplasm (Satchell 2015). Upon translocation into the host cell, it undergoes autoprocessing in cis mediated by the peptidase C80 domain (also named CPD domain). The protease activity is activated upon binding inositol hexakisphosphate (InsP6), present at the host cell membrane, delivering the cysteine protease domain-containing toxin F3 chain to the host cytosol (Sheahan et al. 2007, Shen et al. 2009). It forms a pore in the plasma membrane of a eukaryotic cell to deliver the toxin (Woida and Satchell 2018).
  Example: RtxA of Vibrio cholerae
  Substrates: ion, protein polypeptide chain
  Protein: rtxA (Q9KS12) - Multifunctional-autoprocessing repeats-in-toxin - Vibrio cholerae serotype O1 (strain ATCC 39315 / El Tor Inaba N16961) - Host cytoplasm

Putative toxin A of 294 aas
  Example: Toxin A of Brachyspira intermedia [Spirochaetes]
  Substrates: peptide, molecule
  Protein: G0EP51 - Toxin A - Brachyspira intermedia (strain ATCC 51140 / PWS/A) - 5 TMS

Substrates: ion
  Protein: MFO7848806.1

Substrates: ion
  Protein: MHF0298439.1

Substrates: ion
  Protein: HEX2955264.1

Substrates: ion
  Protein: WP_137997595.1

Name of this entry: The Clostridial Cytotoxin (CCT) Family (TC 1.C.57).